acadesine
Mus musculus, Comparative Toxicogenomics Database, MeSH C011651

Acadesine results in increased phosphorylation of protein:
- Akt1 (PMID 22137261)
- Prkaa1 (PMID 37121296)

Acadesine results in increased cleavage of protein:
- Casp3, Casp9 (PMID 22137261)

Acadesine results in increased expression of mRNA:
- Agrp (PMID 32575098)

Acadesine results in decreased phosphorylation of protein:
- Akt1 (PMID 25603053)

Interactions in context:
- acadesine inhibits the reaction [picroside II inhibits the reaction [1-Naphthylisothiocyanate results in decreased expression of ABCB11 mRNA]] (PMID 32976922)
- acadesine inhibits the reaction [picroside II inhibits the reaction [1-Naphthylisothiocyanate results in decreased expression of ABCB11 protein]] (PMID 32976922)
- acadesine inhibits the reaction [Thioctic Acid results in increased expression of APLN mRNA] (PMID 21461750)
- acadesine inhibits the reaction [Thioctic Acid results in increased secretion of APLN protein] (PMID 21461750)
- acadesine promotes the reaction [Zearalenone results in increased expression of BECN1 protein] (PMID 31982503)
- acadesine promotes the reaction [picroside II promotes the reaction [1-Naphthylisothiocyanate results in decreased expression of CYP8B1 mRNA]] (PMID 32976922)
- acadesine promotes the reaction [picroside II promotes the reaction [1-Naphthylisothiocyanate results in decreased expression of CYP8B1 protein]] (PMID 32976922)
- acadesine inhibits the reaction [Palmitates results in decreased expression of FNDC5 mRNA] (PMID 36375515)
- acadesine inhibits the reaction [Palmitates results in decreased expression of FNDC5 protein] (PMID 36375515)
- acadesine promotes the reaction [Zearalenone results in decreased phosphorylation of MTOR protein] (PMID 31982503)
- acadesine inhibits the reaction [picroside II inhibits the reaction [1-Naphthylisothiocyanate results in decreased expression of NR1H4 mRNA]] (PMID 32976922)
- acadesine inhibits the reaction [picroside II inhibits the reaction [1-Naphthylisothiocyanate results in decreased expression of NR1H4 protein]] (PMID 32976922)
- acadesine promotes the reaction [1-Naphthylisothiocyanate results in decreased expression of OCLN protein] (PMID 33400020)
- acadesine promotes the reaction [Zearalenone results in decreased phosphorylation of RPS6KB1 protein] (PMID 31982503)
- acadesine inhibits the reaction [SEW2871 inhibits the reaction [1-Naphthylisothiocyanate results in decreased expression of TJP1 protein]] (PMID 33400020)
- acadesine promotes the reaction [1-Naphthylisothiocyanate results in decreased expression of TJP1 protein] (PMID 33400020)
- acadesine inhibits the reaction [Palmitates results in increased expression of ZFP57 mRNA] (PMID 36375515)
- acadesine inhibits the reaction [Palmitates results in increased expression of ZFP57 protein] (PMID 36375515)

Effects on cell and tissue processes:
- acadesine promotes the reaction [Resveratrol results in increased apoptotic process], in 3T3-L1 Cells (PMID 22137261)
- acadesine results in increased apoptotic process, in B-Lymphocytes (PMID 20664053)
- acadesine results in increased apoptotic process, in 3T3-L1 Cells (PMID 22137261)
- BCL2L11 gene mutant form inhibits the reaction [acadesine results in increased apoptotic process], in B-Lymphocytes (PMID 20664053)
- BCL2L11 protein affects the reaction [acadesine results in increased apoptotic process], in B-Lymphocytes (PMID 20664053)
- [PMAIP1 gene mutant form co-treated with BCL2L1 gene mutant form] inhibits the reaction [acadesine results in increased apoptotic process], in B-Lymphocytes (PMID 20664053)
- PMAIP1 gene mutant form inhibits the reaction [acadesine results in increased apoptotic process], in B-Lymphocytes (PMID 20664053)
- PMAIP1 protein affects the reaction [acadesine results in increased apoptotic process], in B-Lymphocytes (PMID 20664053)
- acadesine promotes the reaction [Zearalenone results in increased protein lipidation], in Sertoli Cells, Cell Line (PMID 31982503)
- acadesine affects regulation of mitochondrial membrane potential, in 3T3-L1 Cells (PMID 22137261, 25603053)
- acadesine affects the reaction [Resveratrol affects regulation of mitochondrial membrane potential], in 3T3-L1 Cells (PMID 22137261)
- Resveratrol promotes the reaction [acadesine affects regulation of mitochondrial membrane potential], in 3T3-L1 Cells (PMID 25603053)
- [Diquat affects ribonucleoside metabolic process] which results in increased abundance of acadesine, in Kidney (PMID 36851058)
- acadesine inhibits the reaction [SEW2871 inhibits the reaction [1-Naphthylisothiocyanate results in increased tight junction disassembly]], in Hepatocytes, Cells, Cultured (PMID 33400020)
- acadesine promotes the reaction [1-Naphthylisothiocyanate results in increased tight junction disassembly], in Hepatocytes, Cells, Cultured (PMID 33400020)
